Pathway figure: Coordinated heme biosynthesis in plant nodules
Paper: Division of labor in the nodule: Plant GluTRs fuel heme biosynthesis for symbiosis. Min-Yao Jhu, et al. Plant Cell. 2025 Jul;37(7). PMC12231553, F1

Caption: Coordinated heme biosynthesis in plant nodules. In Lotus japonicus nodules, both the plant and its rhizobial partner (Mesorhizobium loti) can make heme through a shared biosynthetic pathway that starts with the molecule 5-ALA. The plant produces 5-ALA from glutamate and tRNAGlu in plastids using glutamyl-tRNA reductases (GluTR1 and GluTR2), while the rhizobia M. loti generate 5-ALA from glycine and succinyl-CoA using 5-aminolevulinate synthases (HemA1 and HemA2). From 5-ALA to heme, the pathway is nearly identical in both partners. Evidence suggests that 5-ALA may move from the plant to the rhizobia, and that heme could be transported to the cytoplasm, but how these molecules are moved between compartments is still unclear. Adapted Wang et al. (2025), Figure 6, using BioRender.com
